# Esculetin + NADPH + Oxygen + H+ <=> 6,7,8-Trihydroxycoumarin + NADP+ + H2O
KEGG reaction R12879

Equation:
Esculetin + NADPH + Oxygen + H+ <=> 6,7,8-Trihydroxycoumarin + NADP+ + H2O

Compounds:
* H2O (C00001, H2O)
* NADPH (C00005, C21H30N7O17P3)
* NADP+ (C00006, C21H29N7O17P3)
* Oxygen (C00007, O2)
* H+ (C00080, H)
* Esculetin (C09263, C9H6O4)
* 6,7,8-Trihydroxycoumarin (C22452, C9H6O5)

Pathways:
* Biosynthesis of various plant secondary metabolites (map00999)

Enzymes:
* (EC 1.14.14.-)

Orthologs:
* cytochrome P450 family 71 subfamily AZ (CYP71AZ, K25523)

References:
* Krieger C et al. The CYP71AZ P450 Subfamily: A Driving Factor for the Diversification of Coumarin  Biosynthesis in Apiaceous Plants. Front Plant Sci 9:820 (2018) PMID:29971079
